Ortholog: homeobox protein MSX
KEGG ortholog K09341
Symbol: MSX

[Pathways]
Human T-cell leukemia virus 1 infection (map05166)

[Diseases]
Enlarged parietal foramina/cranium bifidum (H00475)
Cleft lip and/or cleft palate (H00516)
Tooth agenesis (H00625)
Tooth and nail syndrome (H00643)
Craniosynostoses (H02160)

[Functional classification]
KEGG Orthology (KO) > Brite Hierarchies > Protein families: genetic information processing > Transcription factors
Transcription factors > Eukaryotic type > Helix-turn-helix > Homeo domain ANTP: NKL

[Genes in model organisms]
Homo sapiens (human): MSX1, MSX2
Mus musculus (house mouse): Msx1, Msx2, Msx3
Drosophila melanogaster (fruit fly): CG15696, Dr
Caenorhabditis elegans (nematode): vab-15
Rattus norvegicus (rat): Msx3, Msx2, Msx1
Danio rerio (zebrafish): msx1b, msx3, msx1a, msx2b, msx2a

[References]
Le Bouffant R et al. Msx1 and Msx2 promote meiosis initiation. Development 138:5393-402 (2011) doi:10.1242/dev.068452
Padanilam BJ et al. Characterization of the human HOX 7 cDNA and identification of polymorphic markers. Hum Mol Genet 1:407-10 (1992) PMID:1284527
